SCF(COI1) ubiquitin ligase complex, variant CUL1-RBX1A-ASK7
Organism: Arabidopsis thaliana
Complex Portal accession: CPX-1434
Also called: CRL1 complex; SCF-COI1 ubiquitin-ligase complex; Cullin-RING Ligase 1 complex; Cullin-RING ubiquitin Ligase 1 complex; Cullin-Really Interesting New Gene E3 Ligase 1; Cullin-RING E3 ubiquitin ligase 1
Assembly: Heterotetramer

SCF(COI1) is a member of the SCF (Skp1-Cullin-F-box) E3 ubiquitin ligase family, which catalyse the last step of ubiquitination cascade, promoting transfer of ubiquitin from an E2 enzyme to form a covalent bond with a substrate lysine. It perceives jasmonate signal and degrades Jasmonate ZIM Domain (JAZ) proteins, which repress the transcription factor MYC2 (Q39204) that binds to cis-acting elements of jasmonate response genes.

Properties: CUL1 is rigid and elongated and functions as a scaffold in the complex. ASK7 binds to the N-terminal Cullin repeat region 1 of CUL1 (CR1) and acts as an adapter recruiting the F-box protein COI1 which binds jasmonate and the substrate JAZ proteins. RBX1A binds to the C-terminal cullin-homology domain of CUL1 (CH) and recruits the E2 enzyme. N-terminal tri-helical F-box motif of COI1 binds to ASK7 via its C-terminal horseshoe-shaped solenoid domain formed by 18 tandem leucine-rich repeats (LRR). The top surface of the COI1 LRR domain has three long intra-repeat loops (loop-2, loop-12 and loop-14) that are involved in hormone and polypeptide substrate binding. The short Glu200-Val220 sequence of JAZ family protein TIFY10A (Q9LMA8) functions as the JAZ1 degron. Inositol pentakisphosphate functions as a cofactor of COI1 and potentiates jasmonate perception by the complex.

Gene Ontology: jasmonic acid mediated signaling pathway (GO:0009867); response to jasmonic acid (GO:0009753); SCF ubiquitin ligase complex (GO:0019005)

Components:
- jasmonates (CHEBI:24937), 1 copy
- zinc(2+) (CHEBI:29105), 3 copies
- COI1 (Coronatine-insensitive protein 1, UniProt O04197), 1 copy
- RBX1A (RING-box protein 1a, UniProt Q940X7), 1 copy
- CUL1 (Cullin-1, UniProt Q94AH6), 1 copy
- ASK7 (SKP1-like protein 7, UniProt Q9LSY0), 1 copy

EC: 2.3.2.27
Evidence: biological system reconstruction evidence based on inference from background scientific knowledge used in manual assertion (ECO:0005547)
References: PMID 20927106, PMID 21554755